# Mg2+/citrate complex secondary transporter
KEGG ortholog K11639
Symbol: citM

Pathways
- Two-component system (map02020)

Genes in model organisms
- Bacillus subtilis subsp. subtilis 168: citM

Cross-references
- COG: COG2851
- TC: 2.A.11.1.1

References
- Yamamoto H et al. The CitST two-component system regulates the expression of the Mg-citrate transporter in Bacillus subtilis. Mol Microbiol 37:898-912 (2000) PMID:10972810 [Bacillus]
